Hedgehog Signaling in the Liver.
Hedgehog Signaling in the Liver. Alessia Omenetti, et al. J Hepatol. ;54(2):366-373. PMC3053023, Figure 1

Figure 1a. Hh pathway is silent in Hh-responsive cells when Hh ligands are absent. Cells that are capable of responding to Hh ligands (i.e., Hh-responsive cells) express Hh receptors. Patched (Ptc) is the receptor that physically interacts with Hh ligands. In the absence of Hh ligands, Ptc represses the activation of a co-receptor-like molecule, Smoothened (Smo). This repression prevents Smo from interacting with other intracellular factors that permit the stabilization and accumulation of Glioblastoma (Gli) transcription factors. Thus, Gli proteins undergo phosphorylation by various intracellular kinases (PKA, GSK3b, CSK), become ubiquitinated, move to proteasomes and are degraded. Reduced availability of Gli factors influences the transcription of their target genes. Lack of Gli1 and Gli2 generally reduces target gene transcription, while lack of Gli3 can either stimulate or inhibit transcriptional activity.Figure 1b. Hh ligands activate Hh pathway signaling. Interaction between Hh ligands and Ptc liberates Smoothened from the normal repressive actions of Ptc. This results in eventual inhibition of factors the promote Gli phosphorylation/degradation, and permits cellular accumulation of Gli. Other factors that inhibit Gli-phosphorylation, such as insulin like growth factor-1 (IGF), have also been shown to facilitate stabilization of Gli1 in cells that are otherwise capable of producing this protein. There is also a report that Transforming Growth Factor beta (TGFb) can stimulate Gli accumulation via mechanisms that may operate independently of Smoothened. Nuclear accumulation of Gli factors, in turn, influences transcriptional activity of Gli-target genes. Gli1 and Gli2 generally increase gene transcription, while Gli3 can either increase or decrease gene transcription depending on its post-translational modification.
